Zymomonas mobilis ZM4 (BioModels BIOMD0000001088): beta-Alanine metabolism
Organism: Zymomonas mobilis
2 reactions and 1 gene.
The model assigns no subsystems; reactions are grouped by the KEGG pathway of their KEGG reaction, so a group may be only a fragment of its pathway.

1. pantoate--beta-alanine ligase, EC 6.3.2.1
   ATP; Adenosine 5'-triphosphate + beta-Alanine; 3-Aminopropionic acid; 3-Aminopropanoate + (R)-Pantoate; Pantoate; Pantoic acid → Diphosphate; Diphosphoric acid; Pyrophosphate; Pyrophosphoric acid; PPi + AMP; Adenosine 5'-monophosphate; Adenylic acid; Adenylate; 5'-AMP; 5'-Adenylic acid; 5'-Adenosine monophosphate; Adenosine 5'-phosphate + H+;Hydron + Pantothenate; Pantothenic acid; (R)-Pantothenate  (cytoplasm)
   Genes: ZMO1971

2. aspartate alpha-decarboxylase, EC 4.1.1.11
   L-Aspartate; L-Aspartic acid; 2-Aminosuccinic acid; L-Asp + H+;Hydron → CO2; Carbon dioxide + beta-Alanine; 3-Aminopropionic acid; 3-Aminopropanoate  (cytoplasm)